# 2-Chlorodiazepam
KEGG compound C22813
Also called: Diclazepam; 7-Chloro-5-(2-chlorophenyl)-1,3-dihydro-1-methyl-2H-1,4-benzodiazepin-2-one

## Properties
- Formula: C16H12Cl2N2O
- Exact mass: 318.0327
- Mol weight: 319.18

## Classification
- Narcotics and psychotropics in Japan [br08308.html] > Psychotropics by Cabinet order Article 3 (78 substances)

## Cross-references
- CAS: 2894-68-0
- PubChem: 497620168
